Pathway: tRNA-queuosine biosynthesis
Organism: Geotalea daltonii (strain DSM 22248 / JCM 15807 / FRC-32) (Geobacter daltonii)

Class: tRNA modification

Member: S-adenosylmethionine:tRNA ribosyltransferase-isomerase, gene queA (Geob_3452), UniProt B9M5N6, EC 2.4.99.17
  7-aminomethyl-7-carbaguanosine(34) in tRNA + S-adenosyl-L-methionine = epoxyqueuosine(34) in tRNA + adenine + L-methionine + 2 H(+) [RHEA:32155]
  Location: Cytoplasm
  Evidence for the pathway: by sequence model
